Subunit: GCH1
Organism: Homo sapiens

Complexes listed under this subunit:
GCH1 x5 [PDB; PDB:1fb1, PDB:6z88, PDB:6z87, PDB:6z86, PDB:6z89]